Relations of Homo sapiens WNK1 in PhosphoSitePlus, through Pathway Commons

WNK1 controls phosphorylation of OXSR1 [PMID 16083423, 17190791, 18270262, 20363803, 21983960, 22032326 and 14 more]; PCF11 [PMID 29196535]; SLC12A6 [PMID 19665974, 20068231, 20363803, 21712546, 22424773, 23186163 and 7 more]; STK39 [PMID 16083423, 17190791, 18088087, 18270262, 19369195, 19651622 and 19 more].
WNK1 has its phosphorylation controlled by AKT1 [PMID 14611643, 16081417, 20068231, 20736484, 22119528, 23882029 and 4 more]; MTOR [PMID 17190791, 18669648, 18691976, 18707149, 19276368, 19651622 and 29 more]; RPS6KA5 [PMID 14611643, 16081417, 20068231, 20736484, 22119528, 23882029 and 4 more]; SGK1 [PMID 14611643, 16081417, 20068231, 20736484, 22119528, 23882029 and 4 more]; WNK2 [PMID 17190791, 18270262, 20354225, 21712546, 22032326, 22424773 and 7 more]; WNK3 [PMID 17190791, 18270262, 20354225, 21712546, 22032326, 22424773 and 7 more].